MNXR120179: dechloro-dehydrogriseofulvin dehydrogenase

Reaction: dechloro-dehydrogriseofulvin (MNXM148195) + H(+) (MNXM1) + NADPH (MNXM738702) = dechlorogriseofulvin (MNXM149021) + NADP(+) (MNXM5)
Mass and charge balanced.
Compounds:
- dechloro-dehydrogriseofulvin (MNXM148195; metacycM:CPD-17800), C17H16O6, charge 0, SMILES COC1=CC2=C(C(=O)[C@]3(O2)C(C)=CC(=O)C=C3OC)C(OC)=C1
- H(+) (MNXM1; mnx:PROTON), H, charge 1, SMILES [H+]
- NADPH (MNXM738702; chebi:57783), C21H26N7O17P3, charge -4, SMILES NC(=O)C1=CN([C@@H]2O[C@H](COP(=O)([O-])OP(=O)([O-])OC[C@H]3O[C@@H](N4C=NC5=C4N=CN=C5N)[C@H](OP(=O)([O-])[O-])[C@@H]3O)[C@@H](O)[C@H]2O)C=CC1
- dechlorogriseofulvin (MNXM149021; metacycM:CPD-17801), C17H18O6, charge 0, SMILES COC1=CC2=C(C(=O)[C@@]3(O2)C(OC)=CC(=O)C[C@H]3C)C(OC)=C1
- NADP(+) (MNXM5; chebi:58349), C21H25N7O17P3, charge -3, SMILES NC(=O)C1=CC=C[N+]([C@@H]2O[C@H](COP(=O)([O-])OP(=O)([O-])OC[C@H]3O[C@@H](N4C=NC5=C4N=CN=C5N)[C@H](OP(=O)([O-])[O-])[C@@H]3O)[C@@H](O)[C@H]2O)=C1
EC numbers: 1.3.1

The same reaction in each source database:
- MetaCyc RXN-16546 (dechloro-dehydrogriseofulvin dehydrogenase): dechloro-dehydrogriseofulvin + NADPH + H+ => dechlorogriseofulvin + NADP+
- ModelSEED rxn47489 (dechloro-dehydrogriseofulvin dehydrogenase): NADPH + H+ + dechloro-dehydrogriseofulvin = NADP + dechlorogriseofulvin
